OTUD7B (OTU deubiquitinase 7B)
Homo sapiens, CollecTRI2

Regulator class: other regulator or complex
Content: signed links from curated resources and from text mining of abstracts (ExTRI2); counts in brackets are statements of an increase or a decrease

Repressed targets (2):
- CXCL8 (C-X-C motif chemokine ligand 8): GOA; PMID 21097510
- ICAM1 (intercellular adhesion molecule 1): GOA; PMID 21097510
